# Pyrithiobac-sodium
KEGG compound C18805
Also called: Pyrithiobac sodium

[Properties]
- Formula: C13H10ClN2O4S. Na
- Exact mass: 347.9948
- Mol weight: 348.7373

[Classification]
- Pesticides > Pesticides > Herbicides > Benzoic acid herbicides

[Cross-references]
- CAS: 123343-16-8
- PubChem: 124489479
- ChEBI: 81973
